Regulated operon: nasBCDEF
Species: Bacillus subtilis 168
Database: DBTBS 4.1

Genes
Genes Synonyms Direction Genome position Function COG ID
nasB nasBA - 360442..362757 COG1251C
nasC nasBB - 358303..360435 COG3383R
nasD nirB - 355764..358181 COG1251C
nasE nirD - 355412..355732 COG2146PR
nasF nasBE - 353900..355351 COG0007H

Operon evidence: Northern blotting (9.2 kb transcript)
Reference: Nakano MM, et al. (1995), Nakano MM, et al. (1998), Yoshida K, et al. (2003)
Comments: The internal promoter in front of nasD leads to a 4.5 kb transcript

Promoters

Binding factor Regulation Location Absolute position Binding seq.(cis-element) Experimental evidence
GlnR Negative -58:-42 362838..362856 GTGTAAGTTTTTGTGACAC Nakano MM, et al. (1995): DP SDM
SigA Promoter -49:+17 362781..362846 TTGTGACACGTTTAATGCGTTAACAATGCATTGTGACATAATTTTTAATAGGAGAAAACTTACGAG Nakano MM, et al. (1995): PE
TnrA Positive -58:-42 362838..362856 GTGTAAGTTTTTGTGACAC Nakano MM, et al. (1995): DP SDM
Yoshida K, et al. (2003): AR HM GS
ResD Positive -83:-39 358251..358294 TAAAATTTTTAGAACTTTTCGTATATTTTGTTACATTTTATAAC Nakano MM, et al. (1998): DB
Nakano MM, et al. (2001): RG
unknown Promoter -50:+6 358206..358261 CATTTTATAACATGTATCTTAAATATTCCTTTTTGCTGTGCTACGCTGGAAAAAAC Nakano MM, et al. (1998): PE RG
TnrA Positive -55:-39 358250..358266 TGTTACATTTTATAACA Nakano MM, et al. (1998): RG DB
Yoshida K, et al. (2003): AR HM GS
ArfM Positive ND ND ND Marino M, et al. (2001): RG DB
NsrR Negative ND ND ND Nakano MM, et al. (2006): RG
Fur Negative ND 355733..355782 TGTCGTGACCACATCATAATGACAAAAACTATCATTGAGGAGGAATGGAC Baichoo N, et al. (2002): FT

Terminator

Terminator sequence Absolute position Position from stop codon Free energy [kcal/mol] Downstream of
GCAAGCAGCCCTTTTCCTCAAGGGCTGTTTTATTTATGCACC
     >>>>>>>>      <<<<<<<<
353871..353892
8..29
-13.7
nasF
